C2c-C2y:O1a+*-*+N1x:C2b+C6a-C2x+C6a; N1a-N1x:*-C2y:C1c-C1y
KEGG reaction class RC02357 (atom-type changes at the reaction centre, the different atoms and the matched atoms)

Substrate-product pairs
* Betalamic acid / 4,5-seco-Dopa

Reactions
* 4,5-seco-Dopa <=> Betalamic acid + H2O (R08837)

Pathways
* Betalain biosynthesis (rn00965)
* Metabolic pathways (rn01100)
* Biosynthesis of secondary metabolites (rn01110)
